Reaction: H2O + NADP+ + 3-Methylbutanal <-> H+ + NADPH + Isovaleric acid (SABIO-RK)

Escherichia coli: aminobutyraldehyde dehydrogenase (EC 1.2.1.19), patD (P77674). Source: Crystal structure and kinetics identify Escherichia coli YdcW gene product as a medium-chain aldehyde dehydrogenase (PMID 15381418).
  3-Methylbutanal + NADP+ + H2O => H+ + Isovaleric acid + NADPH; recombinant; pH 7.7, 22 °C; concentration(unknown compound) 5e-07 to 1e-06 M, Vmax 0.2833 ± 0.01667 s^-1, concentration(3-Methylbutanal) 0 to 0.1 M, Vmax/Km(3-Methylbutanal) 18.33 M^-1 s^-1, Km(3-Methylbutanal) 0.015 ± 0.002 M, concentration(NADP+) 0.0005 M
  3-Methylbutanal + NADP+ + H2O => H+ + Isovaleric acid + NADPH; recombinant; pH 7.7, 22 °C; concentration(3-Methylbutanal) 0 to 0.1 M, Km(3-Methylbutanal) 0.0187 ± 0.0018 M, concentration(NADP+) 0.0005 M, concentration(unknown compound) 5e-07 to 1e-06 M, Vmax 0.3067 ± 0.015 s^-1
  NADP+ + 3-Methylbutanal + H2O => H+ + NADPH + Isovaleric acid; recombinant; pH 7.7, 22 °C; Vmax 0.3333 ± 0.03333 s^-1, Km(3-Methylbutanal) 0.017 ± 0.0031 M, concentration(unknown compound) 5e-07 to 1e-06 M, concentration(3-Methylbutanal) 0 to 0.1 M, concentration(NADP+) 0.0005 M
  NADP+ + H2O + 3-Methylbutanal => NADPH + Isovaleric acid + H+; recombinant; pH 7.7, 22 °C; concentration(NADP+) 0 to 0.001 M, concentration(unknown compound) 5e-07 to 1e-06 M, Vmax 0.205 ± 0.006667 s^-1, Km(NADP+) 0.00031 ± 2e-05 M, concentration(3-Methylbutanal) 0.009 M